MNXR164482: reaction in the MetaNetX namespace

Reaction: L-aspartic acid residue + a [protein]-N-phospho-L-histidine = 4-phospho-L-aspartic acid residue + Protein histidine
Not balanced or not checked.
EC numbers: 2.7.99

The same reaction in each source database:
- MetaCyc RXN-19854: a [protein]-L-aspartate + a [protein]-N-phospho-L-histidine <=> a [protein]-L-histidine + a [protein]-phospho-L-aspartate
